Organism: Schizosaccharomyces pombe
Source: Gene Ontology annotations (PomBase)

Targets (3):
- mfm2 (SPAC513.03), M-factor precursor Mfm2: target of protein C-terminal S-isoprenylcysteine carboxyl O-methyltransferase activity, mutant phenotype, during or as part of positive regulation of conjugation with cellular fusion, PMID 9032282
- mfm1 (SPAPB8E5.05), M-factor precursor Mfm1: target of protein C-terminal S-isoprenylcysteine carboxyl O-methyltransferase activity, mutant phenotype, during or as part of positive regulation of conjugation with cellular fusion, PMID 9032282
- mfm3 (SPBPJ4664.03), M-factor precursor Mfm3: target of protein C-terminal S-isoprenylcysteine carboxyl O-methyltransferase activity, mutant phenotype, during or as part of positive regulation of conjugation with cellular fusion, PMID 9032282

Protein: mam4
Regulator gene: SPAC10F6.12c, protein-S isoprenylcysteine O-methyltransferase Mam4
